Keratoderma, Palmoplantar, Epidermolytic
Organism: Homo sapiens
Source: DisGeNet, disease

Members (3):
KRT1, KRT16, KRT9